Gut microbiota: A novel and potential target for radioimmunotherapy in colorectal cancer
Gut microbiota: A novel and potential target for radioimmunotherapy in colorectal cancer. Hanghang Yuan, et al. Front Immunol. 2023;14:1128774. PMC9927011, F2

Possible mechanism of abscopal effect in CRC patients. After exposure to ionizing radiation, the primary tumor may undergo dsDNA breaks and this will cause a number of reactions. On the one hand, it can cause immunogenic cell death, which in turn releases DAMPs. On the other hand, dsDNA breaks activate the cGAS-STING signaling pathway, releasing type I IFN. Both of these results lead to the activation of DCs, which in turn activate CD8+ T cells (by presenting tumor antigens released from dying tumor cells) to mediate a specific anti-tumor immune response. In patients with metastatic tumors, when one tumor is irradiated, both of these modes can activate T cell activation and migration through the circulatory system to distant sites to induce the abscopal effect.

Possible Homo sapiens genes, matched automatically to the figure's text: CGAS, CTLA4, CD80
